A logical model

inputs are exactly {ERG, ERK, JUN, GLI, NF_kB, p38, AR_ERG}; level 1 if active inputs are exactly {ERG, ERK, JUN, GLI, NF_kB, p38, AR_ERG, mTORC1}; level 1 if active inputs are exactly {ERG, ERK, JUN, GLI, NF_kB, p38, TCF}; level 1 if active inputs are exactly {ERG, ERK, JUN, GLI, NF_kB, p38, TCF, mTORC1}; level 1 if active inputs are exactly {ERG, ERK, JUN, GLI, NF_kB, p38, TCF, AR_ERG}; level 1 if active inputs are exactly {ERG, ERK, JUN, GLI, NF_kB, p38, TCF, AR_ERG, mTORC1}; level 1 if active inputs are exactly {ERG, ERK, JUN, GLI, NF_kB, p38, SHH}; level 1 if active inputs are exactly {ERG, ERK, JUN, GLI, NF_kB, p38, SHH, mTORC1}; level 1 if active inputs are exactly {ERG, ERK, JUN, GLI, NF_kB, p38, SHH, AR_ERG}; level 1 if active inputs are exactly {ERG, ERK, JUN, GLI, NF_kB, p38, SHH, AR_ERG, mTORC1}; level 1 if active inputs are exactly {ERG, ERK, JUN, GLI, NF_kB, p38, SHH, TCF}; level 1 if active inputs are exactly {ERG, ERK, JUN, GLI, NF_kB, p38, SHH, TCF, mTORC1}; level 1 if active inputs are exactly {ERG, ERK, JUN, GLI, NF_kB, p38, SHH, TCF, AR_ERG}; level 1 if active inputs are exactly {ERG, ERK, JUN, GLI, NF_kB, p38, SHH, TCF, AR_ERG, mTORC1}; level 1 if active inputs are exactly {ERG, ERK, FOS, p38}; level 1 if active inputs are exactly {ERG, ERK, FOS, p38, mTORC1}; level 1 if active inputs are exactly {ERG, ERK, FOS, p38, AR_ERG}; level 1 if active inputs are exactly {ERG, ERK, FOS, p38, AR_ERG, mTORC1}; level 1 if active inputs are exactly {ERG, ERK, FOS, p38, TCF}; level 1 if active inputs are exactly {ERG, ERK, FOS, p38, TCF, mTORC1}; level 1 if active inputs are exactly {ERG, ERK, FOS, p38, TCF, AR_ERG}; level 1 if active inputs are exactly {ERG, ERK, FOS, p38, TCF, AR_ERG, mTORC1}; level 1 if active inputs are exactly {ERG, ERK, FOS, p38, SHH}; level 1 if active inputs are exactly {ERG, ERK, FOS, p38, SHH, mTORC1}; level 1 if active inputs are exactly {ERG, ERK, FOS, p38, SHH, AR_ERG}; level 1 if active inputs are exactly {ERG, ERK, FOS, p38, SHH, AR_ERG, mTORC1}; level 1 if active inputs are exactly {ERG, ERK, FOS, p38, SHH, TCF}; level 1 if active inputs are exactly {ERG, ERK, FOS, p38, SHH, TCF, mTORC1}; level 1 if active inputs are exactly {ERG, ERK, FOS, p38, SHH, TCF, AR_ERG}; level 1 if active inputs are exactly {ERG, ERK, FOS, p38, SHH, TCF, AR_ERG, mTORC1}; level 1 if active inputs are exactly {ERG, ERK, FOS, NF_kB, p38}; level 1 if active inputs are exactly {ERG, ERK, FOS, NF_kB, p38, mTORC1}; level 1 if active inputs are exactly {ERG, ERK, FOS, NF_kB, p38, AR_ERG}; level 1 if active inputs are exactly {ERG, ERK, FOS, NF_kB, p38, AR_ERG, mTORC1}; level 1 if active inputs are exactly {ERG, ERK, FOS, NF_kB, p38, TCF}; level 1 if active inputs are exactly {ERG, ERK, FOS, NF_kB, p38, TCF, mTORC1}; level 1 if active inputs are exactly {ERG, ERK, FOS, NF_kB, p38, TCF, AR_ERG}; level 1 if active inputs are exactly {ERG, ERK, FOS, NF_kB, p38, TCF, AR_ERG, mTORC1}; level 1 if active inputs are exactly {ERG, ERK, FOS, NF_kB, p38, SHH}; level 1 if active inputs are exactly {ERG, ERK, FOS, NF_kB, p38, SHH, mTORC1}; level 1 if active inputs are exactly {ERG, ERK, FOS, NF_kB, p38, SHH, AR_ERG}; level 1 if active inputs are exactly {ERG, ERK, FOS, NF_kB, p38, SHH, AR_ERG, mTORC1}; level 1 if active inputs are exactly {ERG, ERK, FOS, NF_kB, p38, SHH, TCF}; level 1 if active inputs are exactly {ERG, ERK, FOS, NF_kB, p38, SHH, TCF, mTORC1}; level 1 if active inputs are exactly {ERG, ERK, FOS, NF_kB, p38, SHH, TCF, AR_ERG}; level 1 if active inputs are exactly {ERG, ERK, FOS, NF_kB, p38, SHH, TCF, AR_ERG, mTORC1}; level 1 if active inputs are exactly {ERG, ERK, FOS, GLI, p38}; level 1 if active inputs are exactly {ERG, ERK, FOS, GLI, p38, mTORC1}; level 1 if active inputs are exactly {ERG, ERK, FOS, GLI, p38, AR_ERG}; level 1 if active inputs are exactly {ERG, ERK, FOS, GLI, p38, AR_ERG, mTORC1}; level 1 if active inputs are exactly {ERG, ERK, FOS, GLI, p38, TCF}; level 1 if active inputs are exactly {ERG, ERK, FOS, GLI, p38, TCF, mTORC1}; level 1 if active inputs are exactly {ERG, ERK, FOS, GLI, p38, TCF, AR_ERG}; level 1 if active inputs are exactly {ERG, ERK, FOS, GLI, p38, TCF, AR_ERG, mTORC1}; level 1 if active inputs are exactly {ERG, ERK, FOS, GLI, p38, SHH}; level 1 if active inputs are exactly {ERG, ERK, FOS, GLI, p38, SHH, mTORC1}; level 1 if active inputs are exactly {ERG, ERK, FOS, GLI, p38, SHH, AR_ERG}; level 1 if active inputs are exactly {ERG, ERK, FOS, GLI, p38, SHH, AR_ERG, mTORC1}; level 1 if active inputs are exactly {ERG, ERK, FOS, GLI, p38, SHH, TCF}; level 1 if active inputs are exactly {ERG, ERK, FOS, GLI, p38, SHH, TCF, mTORC1}; level 1 if active inputs are exactly {ERG, ERK, FOS, GLI, p38, SHH, TCF, AR_ERG}; level 1 if active inputs are exactly {ERG, ERK, FOS, GLI, p38, SHH, TCF, AR_ERG, mTORC1}; level 1 if active inputs are exactly {ERG, ERK, FOS, GLI, NF_kB, p38}; level 1 if active inputs are exactly {ERG, ERK, FOS, GLI, NF_kB, p38, mTORC1}; level 1 if active inputs are exactly {ERG, ERK, FOS, GLI, NF_kB, p38, AR_ERG}; level 1 if active inputs are exactly {ERG, ERK, FOS, GLI, NF_kB, p38, AR_ERG, mTORC1}; level 1 if active inputs are exactly {ERG, ERK, FOS, GLI, NF_kB, p38, TCF}; level 1 if active inputs are exactly {ERG, ERK, FOS, GLI, NF_kB, p38, TCF, mTORC1}; level 1 if active inputs are exactly {ERG, ERK, FOS, GLI, NF_kB, p38, TCF, AR_ERG}; level 1 if active inputs are exactly {ERG, ERK, FOS, GLI, NF_kB, p38, TCF, AR_ERG, mTORC1}; level 1 if active inputs are exactly {ERG, ERK, FOS, GLI, NF_kB, p38, SHH}; level 1 if active inputs are exactly {ERG, ERK, FOS, GLI, NF_kB, p38, SHH, mTORC1}; level 1 if active inputs are exactly {ERG, ERK, FOS, GLI, NF_kB, p38, SHH, AR_ERG}; level 1 if active inputs are exactly {ERG, ERK, FOS, GLI, NF_kB, p38, SHH, AR_ERG, mTORC1}; level 1 if active inputs are exactly {ERG, ERK, FOS, GLI, NF_kB, p38, SHH, TCF}; level 1 if active inputs are exactly {ERG, ERK, FOS, GLI, NF_kB, p38, SHH, TCF, mTORC1}; level 1 if active inputs are exactly {ERG, ERK, FOS, GLI, NF_kB, p38, SHH, TCF, AR_ERG}; level 1 if active inputs are exactly {ERG, ERK, FOS, GLI, NF_kB, p38, SHH, TCF, AR_ERG, mTORC1}; level 1 if active inputs are exactly {ERG, ERK, FOS, JUN, p38}; level 1 if active inputs are exactly {ERG, ERK, FOS, JUN, p38, mTORC1}; level 1 if active inputs are exactly {ERG, ERK, FOS, JUN, p38, AR_ERG}; level 1 if active inputs are exactly {ERG, ERK, FOS, JUN, p38, AR_ERG, mTORC1}; level 1 if active inputs are exactly {ERG, ERK, FOS, JUN, p38, TCF}; level 1 if active inputs are exactly {ERG, ERK, FOS, JUN, p38, TCF, mTORC1}; level 1 if active inputs are exactly {ERG, ERK, FOS, JUN, p38, TCF, AR_ERG}; level 1 if active inputs are exactly {ERG, ERK, FOS, JUN, p38, TCF, AR_ERG, mTORC1}; level 1 if active inputs are exactly {ERG, ERK, FOS, JUN, p38, SHH}; level 1 if active inputs are exactly {ERG, ERK, FOS, JUN, p38, SHH, mTORC1}; level 1 if active inputs are exactly {ERG, ERK, FOS, JUN, p38, SHH, AR_ERG}; level 1 if active inputs are exactly {ERG, ERK, FOS, JUN, p38, SHH, AR_ERG, mTORC1}; level 1 if active inputs are exactly {ERG, ERK, FOS, JUN, p38, SHH, TCF}; level 1 if active inputs are exactly {ERG, ERK, FOS, JUN, p38, SHH, TCF, mTORC1}; level 1 if active inputs are exactly {ERG, ERK, FOS, JUN, p38, SHH, TCF, AR_ERG}; level 1 if active inputs are exactly {ERG, ERK, FOS, JUN, p38, SHH, TCF, AR_ERG, mTORC1}; level 1 if active inputs are exactly {ERG, ERK, FOS, JUN, NF_kB, p38}; level 1 if active inputs are exactly {ERG, ERK, FOS, JUN, NF_kB, p38, mTORC1}; level 1 if active inputs are exactly {ERG, ERK, FOS, JUN, NF_kB, p38, AR_ERG}; level 1 if active inputs are exactly {ERG, ERK, FOS, JUN, NF_kB, p38, AR_ERG, mTORC1}; level 1 if active inputs are exactly {ERG, ERK, FOS, JUN, NF_kB, p38, TCF}; level 1 if active inputs are exactly {ERG, ERK, FOS, JUN, NF_kB, p38, TCF, mTORC1}; level 1 if active inputs are exactly {ERG, ERK, FOS, JUN, NF_kB, p38, TCF, AR_ERG}; level 1 if active inputs are exactly {ERG, ERK, FOS, JUN, NF_kB, p38, TCF, AR_ERG, mTORC1}; level 1 if active inputs are exactly {ERG, ERK, FOS, JUN, NF_kB, p38, SHH}; level 1 if active inputs are exactly {ERG, ERK, FOS, JUN, NF_kB, p38, SHH, mTORC1}; level 1 if active inputs are exactly {ERG, ERK, FOS, JUN, NF_kB, p38, SHH, AR_ERG}; level 1 if active inputs are exactly {ERG, ERK, FOS, JUN, NF_kB, p38, SHH, AR_ERG, mTORC1}; level 1 if active inputs are exactly {ERG, ERK, FOS, JUN, NF_kB, p38, SHH, TCF}; level 1 if active inputs are exactly {ERG, ERK, FOS, JUN, NF_kB, p38, SHH, TCF, mTORC1}; level 1 if active inputs are exactly {ERG, ERK, FOS, JUN, NF_kB, p38, SHH, TCF, AR_ERG}; level 1 if active inputs are exactly {ERG, ERK, FOS, JUN, NF_kB, p38, SHH, TCF, AR_ERG, mTORC1}; level 1 if active inputs are exactly {ERG, ERK, FOS, JUN, GLI, p38}; level 1 if active inputs are exactly {ERG, ERK, FOS, JUN, GLI, p38, mTORC1}; level 1 if active inputs are exactly {ERG, ERK, FOS, JUN, GLI, p38, AR_ERG}; level 1 if active inputs are exactly {ERG, ERK, FOS, JUN, GLI, p38, AR_ERG, mTORC1}; level 1 if active inputs are exactly {ERG, ERK, FOS, JUN, GLI, p38, TCF}; level 1 if active inputs are exactly {ERG, ERK, FOS, JUN, GLI, p38, TCF, mTORC1}; level 1 if active inputs are exactly {ERG, ERK, FOS, JUN, GLI, p38, TCF, AR_ERG}; level 1 if active inputs are exactly {ERG, ERK, FOS, JUN, GLI, p38, TCF, AR_ERG, mTORC1}; level 1 if active inputs are exactly {ERG, ERK, FOS, JUN, GLI, p38, SHH}; level 1 if active inputs are exactly {ERG, ERK, FOS, JUN, GLI, p38, SHH, mTORC1}; level 1 if active inputs are exactly {ERG, ERK, FOS, JUN, GLI, p38, SHH, AR_ERG}; level 1 if active inputs are exactly {ERG, ERK, FOS, JUN, GLI, p38, SHH, AR_ERG, mTORC1}; level 1 if active inputs are exactly {ERG, ERK, FOS, JUN, GLI, p38, SHH, TCF}; level 1 if active inputs are exactly {ERG, ERK, FOS, JUN, GLI, p38, SHH, TCF, mTORC1}; level 1 if active inputs are exactly {ERG, ERK, FOS, JUN, GLI, p38, SHH, TCF, AR_ERG}; level 1 if active inputs are exactly {ERG, ERK, FOS, JUN, GLI, p38, SHH, TCF, AR_ERG, mTORC1}; level 1 if active inputs are exactly {ERG, ERK, FOS, JUN, GLI, NF_kB, p38}; level 1 if active inputs are exactly {ERG, ERK, FOS, JUN, GLI, NF_kB, p38, mTORC1}; level 1 if active inputs are exactly {ERG, ERK, FOS, JUN, GLI, NF_kB, p38, AR_ERG}; level 1 if active inputs are exactly {ERG, ERK, FOS, JUN, GLI, NF_kB, p38, AR_ERG, mTORC1}; level 1 if active inputs are exactly {ERG, ERK, FOS, JUN, GLI, NF_kB, p38, TCF}; level 1 if active inputs are exactly {ERG, ERK, FOS, JUN, GLI, NF_kB, p38, TCF, mTORC1}; level 1 if active inputs are exactly {ERG, ERK, FOS, JUN, GLI, NF_kB, p38, TCF, AR_ERG}; level 1 if active inputs are exactly {ERG, ERK, FOS, JUN, GLI, NF_kB, p38, TCF, AR_ERG, mTORC1}; level 1 if active inputs are exactly {ERG, ERK, FOS, JUN, GLI, NF_kB, p38, SHH}; level 1 if active inputs are exactly {ERG, ERK, FOS, JUN, GLI, NF_kB, p38, SHH, mTORC1}; level 1 if active inputs are exactly {ERG, ERK, FOS, JUN, GLI, NF_kB, p38, SHH, AR_ERG}; level 1 if active inputs are exactly {ERG, ERK, FOS, JUN, GLI, NF_kB, p38, SHH, AR_ERG, mTORC1}; level 1 if active inputs are exactly {ERG, ERK, FOS, JUN, GLI, NF_kB, p38, SHH, TCF}; level 1 if active inputs are exactly {ERG, ERK, FOS, JUN, GLI, NF_kB, p38, SHH, TCF, mTORC1}; level 1 if active inputs are exactly {ERG, ERK, FOS, JUN, GLI, NF_kB, p38, SHH, TCF, AR_ERG}; level 1 if active inputs are exactly {ERG, ERK, FOS, JUN, GLI, NF_kB, p38, SHH, TCF, AR_ERG, mTORC1}; level 1 if active inputs are exactly {E2F1, AR_ERG}; level 1 if active inputs are exactly {E2F1, AR_ERG, mTORC1}; level 1 if active inputs are exactly {E2F1, p38, AR_ERG}; level 1 if active inputs are exactly {E2F1, p38, AR_ERG, mTORC1}; level 1 if active inputs are exactly {E2F1, TCF}; level 1 if active inputs are exactly {E2F1, TCF, mTORC1}; level 1 if active inputs are exactly {E2F1, TCF, AR_ERG}; level 1 if active inputs are exactly {E2F1, TCF, AR_ERG, mTORC1}; level 1 if active inputs are exactly {E2F1, p38, TCF}; level 1 if active inputs are exactly {E2F1, p38, TCF, mTORC1}; level 1 if active inputs are exactly {E2F1, p38, TCF, AR_ERG}; level 1 if active inputs are exactly {E2F1, p38, TCF, AR_ERG, mTORC1}; level 1 if active inputs are exactly {E2F1, SHH}; level 1 if active inputs are exactly {E2F1, SHH, mTORC1}; level 1 if active inputs are exactly {E2F1, SHH, AR_ERG}; level 1 if active inputs are exactly {E2F1, SHH, AR_ERG, mTORC1}; level 1 if active inputs are exactly {E2F1, SHH, TCF}; level 1 if active inputs are exactly {E2F1, SHH, TCF, mTORC1}; level 1 if active inputs are exactly {E2F1, SHH, TCF, AR_ERG}; level 1 if active inputs are exactly {E2F1, SHH, TCF, AR_ERG, mTORC1}; level 1 if active inputs are exactly {E2F1, p38, SHH}; level 1 if active inputs are exactly {E2F1, p38, SHH, mTORC1}; level 1 if active inputs are exactly {E2F1, p38, SHH, AR_ERG}; level 1 if active inputs are exactly {E2F1, p38, SHH, AR_ERG, mTORC1}; level 1 if active inputs are exactly {E2F1, p38, SHH, TCF}; level 1 if active inputs are exactly {E2F1, p38, SHH, TCF, mTORC1}; level 1 if active inputs are exactly {E2F1, p38, SHH, TCF, AR_ERG}; level 1 if active inputs are exactly {E2F1, p38, SHH, TCF, AR_ERG, mTORC1}; level 1 if active inputs are exactly {E2F1, NF_kB}; level 1 if active inputs are exactly {E2F1, NF_kB, mTORC1}; level 1 if active inputs are exactly {E2F1, NF_kB, AR_ERG}; level 1 if active inputs are exactly {E2F1, NF_kB, AR_ERG, mTORC1}; level 1 if active inputs are exactly {E2F1, NF_kB, TCF}; level 1 if active inputs are exactly {E2F1, NF_kB, TCF, mTORC1}; level 1 if active inputs are exactly {E2F1, NF_kB, TCF, AR_ERG}; level 1 if active inputs are exactly {E2F1, NF_kB, TCF, AR_ERG, mTORC1}; level 1 if active inputs are exactly {E2F1, NF_kB, SHH}; level 1 if active inputs are exactly {E2F1, NF_kB, SHH, mTORC1}; level 1 if active inputs are exactly {E2F1, NF_kB, SHH, AR_ERG}; level 1 if active inputs are exactly {E2F1, NF_kB, SHH, AR_ERG, mTORC1}; level 1 if active inputs are exactly {E2F1, NF_kB, SHH, TCF}; level 1 if active inputs are exactly {E2F1, NF_kB, SHH, TCF, mTORC1}; level 1 if active inputs are exactly {E2F1, NF_kB, SHH, TCF, AR_ERG}; level 1 if active inputs are exactly {E2F1, NF_kB, SHH, TCF, AR_ERG, mTORC1}; level 1 if active inputs are exactly {E2F1, NF_kB, p38}; level 1 if active inputs are exactly {E2F1, NF_kB, p38, mTORC1}; level 1 if active inputs are exactly {E2F1, NF_kB, p38, AR_ERG}; level 1 if active inputs are exactly {E2F1, NF_kB, p38, AR_ERG, mTORC1}; level 1 if active inputs are exactly {E2F1, NF_kB, p38, TCF}; level 1 if active inputs are exactly {E2F1, NF_kB, p38, TCF, mTORC1}; level 1 if active inputs are exactly {E2F1, NF_kB, p38, TCF, AR_ERG}; level 1 if active inputs are exactly {E2F1, NF_kB, p38, TCF, AR_ERG, mTORC1}; level 1 if active inputs are exactly {E2F1, NF_kB, p38, SHH}; level 1 if active inputs are exactly {E2F1, NF_kB, p38, SHH, mTORC1}; level 1 if active inputs are exactly {E2F1, NF_kB, p38, SHH, AR_ERG}; level 1 if active inputs are exactly {E2F1, NF_kB, p38, SHH, AR_ERG, mTORC1}; level 1 if active inputs are exactly {E2F1, NF_kB, p38, SHH, TCF}; level 1 if active inputs are exactly {E2F1, NF_kB, p38, SHH, TCF, mTORC1}; level 1 if active inputs are exactly {E2F1, NF_kB, p38, SHH, TCF, AR_ERG}; level 1 if active inputs are exactly {E2F1, NF_kB, p38, SHH, TCF, AR_ERG, mTORC1}; level 1 if active inputs are exactly {E2F1, GLI}; level 1 if active inputs are exactly {E2F1, GLI, mTORC1}; level 1 if active inputs are exactly {E2F1, GLI, AR_ERG}; level 1 if active inputs are exactly {E2F1, GLI, AR_ERG, mTORC1}; level 1 if active inputs are exactly {E2F1, GLI, TCF}; level 1 if active inputs are exactly {E2F1, GLI, TCF, mTORC1}; level 1 if active inputs are exactly {E2F1, GLI, TCF, AR_ERG}; level 1 if active inputs are exactly {E2F1, GLI, TCF, AR_ERG, mTORC1}; level 1 if active inputs are exactly {E2F1, GLI, SHH}; level 1 if active inputs are exactly {E2F1, GLI, SHH, mTORC1}; level 1 if active inputs are exactly {E2F1, GLI, SHH, AR_ERG}; level 1 if active inputs are exactly {E2F1, GLI, SHH, AR_ERG, mTORC1}; level 1 if active inputs are exactly {E2F1, GLI, SHH, TCF}; level 1 if active inputs are exactly {E2F1, GLI, SHH, TCF, mTORC1}; level 1 if active inputs are exactly {E2F1, GLI, SHH, TCF, AR_ERG}; level 1 if active inputs are exactly {E2F1, GLI, SHH, TCF, AR_ERG, mTORC1}; level 1 if active inputs are exactly {E2F1, GLI, p38}; level 1 if active inputs are exactly {E2F1, GLI, p38, mTORC1}; level 1 if active inputs are exactly {E2F1, GLI, p38, AR_ERG}; level 1 if active inputs are exactly {E2F1, GLI, p38, AR_ERG, mTORC1}; level 1 if active inputs are exactly {E2F1, GLI, p38, TCF}; level 1 if active inputs are exactly {E2F1, GLI, p38, TCF, mTORC1}; level 1 if active inputs are exactly {E2F1, GLI, p38, TCF, AR_ERG}; level 1 if active inputs are exactly {E2F1, GLI, p38, TCF, AR_ERG, mTORC1}; level 1 if active inputs are exactly {E2F1, GLI, p38, SHH}; level 1 if active inputs are exactly {E2F1, GLI, p38, SHH, mTORC1}; level 1 if active inputs are exactly {E2F1, GLI, p38, SHH, AR_ERG}; level 1 if active inputs are exactly {E2F1, GLI, p38, SHH, AR_ERG, mTORC1}; level 1 if active inputs are exactly {E2F1, GLI, p38, SHH, TCF}; level 1 if active inputs are exactly {E2F1, GLI, p38, SHH, TCF, mTORC1}; level 1 if active inputs are exactly {E2F1, GLI, p38, SHH, TCF, AR_ERG}; level 1 if active inputs are exactly {E2F1, GLI, p38, SHH, TCF, AR_ERG, mTORC1}; level 1 if active inputs are exactly {E2F1, GLI, NF_kB}; level 1 if active inputs are exactly {E2F1, GLI, NF_kB, mTORC1}; level 1 if active inputs are exactly {E2F1, GLI, NF_kB, AR_ERG}; level 1 if active inputs are exactly {E2F1, GLI, NF_kB, AR_ERG, mTORC1}; level 1 if active inputs are exactly {E2F1, GLI, NF_kB, TCF}; level 1 if active inputs are exactly {E2F1, GLI, NF_kB, TCF, mTORC1}; level 1 if active inputs are exactly {E2F1, GLI, NF_kB, TCF, AR_ERG}; level 1 if active inputs are exactly {E2F1, GLI, NF_kB, TCF, AR_ERG, mTORC1}; level 1 if active inputs are exactly {E2F1, GLI, NF_kB, SHH}; level 1 if active inputs are exactly {E2F1, GLI, NF_kB, SHH, mTORC1}; level 1 if active inputs are exactly {E2F1, GLI, NF_kB, SHH, AR_ERG}; level 1 if active inputs are exactly {E2F1, GLI, NF_kB, SHH, AR_ERG, mTORC1}; level 1 if active inputs are exactly {E2F1, GLI, NF_kB, SHH, TCF}; level 1 if active inputs are exactly {E2F1, GLI, NF_kB, SHH, TCF, mTORC1}; level 1 if active inputs are exactly {E2F1, GLI, NF_kB, SHH, TCF, AR_ERG}; level 1 if active inputs are exactly {E2F1, GLI, NF_kB, SHH, TCF, AR_ERG, mTORC1}; level 1 if active inputs are exactly {E2F1, GLI, NF_kB, p38}; level 1 if active inputs are exactly {E2F1, GLI, NF_kB, p38, mTORC1}; level 1 if active inputs are exactly {E2F1, GLI, NF_kB, p38, AR_ERG}; level 1 if active inputs are exactly {E2F1, GLI, NF_kB, p38, AR_ERG, mTORC1}; level 1 if active inputs are exactly {E2F1, GLI, NF_kB, p38, TCF}; level 1 if active inputs are exactly {E2F1, GLI, NF_kB, p38, TCF, mTORC1}; level 1 if active inputs are exactly {E2F1, GLI, NF_kB, p38, TCF, AR_ERG}; level 1 if active inputs are exactly {E2F1, GLI, NF_kB, p38, TCF, AR_ERG, mTORC1}; level 1 if active inputs are exactly {E2F1, GLI, NF_kB, p38, SHH}; level 1 if active inputs are exactly {E2F1, GLI, NF_kB, p38, SHH, mTORC1}; level 1 if active inputs are exactly {E2F1, GLI, NF_kB, p38, SHH, AR_ERG}; level 1 if active inputs are exactly {E2F1, GLI, NF_kB, p38, SHH, AR_ERG, mTORC1}; level 1 if active inputs are exactly {E2F1, GLI, NF_kB, p38, SHH, TCF}; level 1 if active inputs are exactly {E2F1, GLI, NF_kB, p38, SHH, TCF, mTORC1}; level 1 if active inputs are exactly {E2F1, GLI, NF_kB, p38, SHH, TCF, AR_ERG}; level 1 if active inputs are exactly {E2F1, GLI, NF_kB, p38, SHH, TCF, AR_ERG, mTORC1}; level 1 if active inputs are exactly {E2F1, JUN}; level 1 if active inputs are exactly {E2F1, JUN, mTORC1}; level 1 if active inputs are exactly {E2F1, JUN, AR_ERG}; level 1 if active inputs are exactly {E2F1, JUN,

This is defaultID (GINsim logical model, repository sybila/biodivine-boolean-models). (part 8 of 16)